LY 294002
KEGG compound C15195
Also called: 2-(4-Morpholinyl)-8-phenyl-4H-1-benzopyran-4-one

Properties:
  Formula: C19H17NO3
  Exact mass: 307.1208
  Mol weight: 307.34

Cross-references:
  CAS: 154447-36-6
  PubChem: 17396192
  PDB-CCD: LY2[PDBj]
  NIKKAJI: J615.849H
